Automatic matches of the figure's words to Homo sapiens gene names (unchecked): AN, MIA, RAN, PAH

Caption: Pathway networks. (A) Model of the pathway network. The red circle nodes indicate a pathway and the lines represent the interactions between two pathways. The strength of the interaction is represented by the thickness of the line, according to the mean value of JC and OC. (B) Model of the core pathway network. Red circle nodes indicate a pathway and the lines represent the interactions between two pathways The strength of the interaction is represented by the thickness of the line according to the mean value of JC and OC. JC, Jaccard coefficient; OC, overlap coefficient.
Paper: Bioinformatics prediction and analysis of hub genes and pathways of three types of gynecological cancer. Yanyan Liu, et al. Oncol Lett. 2019 Jul;18(1):617-628. PMC6539991, F3
Pathway figure: Pathway networks
